Reactions of EC class 1.14.14 outside named pathways (BKMS-react) (part 4 of 5)

- 8-epi-inunolide synthase (EC 1.14.14.170): germacra-1(10),4,11(13)-trien-12-oate + reduced [NADPH-hemoprotein reductase] + dioxygen + H+ = 8-epi-inunolide + oxidized [NADPH-hemoprotein reductase] + H2O
   note: natural substrates, generic, protein
   ids: MetaCyc RXN-20051
- eupatolide synthase (EC 1.14.14.169): 8beta-hydroxy-germacra-1(10),4,11(13)-trien-12-oate + reduced [NADPH-hemoprotein reductase] + dioxygen + H+ = eupatolide + oxidized [NADPH-hemoprotein reductase] + H2O
   note: natural substrates, generic, protein
   ids: MetaCyc RXN-20054
- ultra-long-chain fatty acid omega-hydroxylase (EC 1.14.14.177): triacontanoate + reduced [NADPH-hemoprotein reductase] + dioxygen = 30-hydroxytriacontanoate + oxidized [NADPH-hemoprotein reductase] + H2O
   note: natural substrates, generic, protein
   ids: MetaCyc RXN-20353
-  (EC 1.14.14.M43): L-leucine + reduced [NADPH-hemoprotein reductase] + dioxygen = (E)-3-methylbutanal oxime + oxidized [NADPH-hemoprotein reductase] + CO2 + H2O
   note: natural substrates, generic, protein
   ids: MetaCyc RXN-20853
-  (EC 1.14.14): N-geranyl-L-glutamate + dioxygen + reduced [NADPH-hemoprotein reductase] = N-(7'-carboxy-7'-demethylgeranyl)-L-glutamate + oxidized [NADPH-hemoprotein reductase] + H2O + H+
   note: natural substrates, generic, protein
   ids: MetaCyc RXN-20870
-  (EC 1.14.14.M44): (E)-3-methylbutanal oxime + reduced [NADPH-hemoprotein reductase] + dioxygen = (R)-2-hydroxy-3-methybutanenitrile + oxidized [NADPH-hemoprotein reductase] + H2O
   note: natural substrates, generic, protein
   ids: MetaCyc RXN-20910
-  (EC 1.14.14.M44): (E)-3-methylbutanal oxime + dioxygen + reduced [NADPH-hemoprotein reductase] = 4-hydroxy-3-(hydroxymethyl)-2-butenenitrile + H2O + oxidized [NADPH-hemoprotein reductase]
   note: natural substrates, generic, protein
   ids: MetaCyc RXN-20911
-  (EC 1.14.14.M44): (E)-3-methylbutanal oxime + dioxygen + reduced [NADPH-hemoprotein reductase] = (S)-4-hydroxy-3-methylbutanenitrile + H2O + oxidized [NADPH-hemoprotein reductase]
   note: natural substrates, generic, protein
   ids: MetaCyc RXN-20912
-  (EC 1.14.14.M46): digitoxin + reduced [NADPH-hemoprotein reductase] + dioxygen = gitoxin + oxidized [NADPH-hemoprotein reductase] + H2O
   note: natural substrates, generic, protein
   ids: MetaCyc RXN-20973
-  (EC 1.14.14.M46): purpurea glycoside A + reduced [NADPH-hemoprotein reductase] + dioxygen = purpurea glycoside B + oxidized [NADPH-hemoprotein reductase] + H2O
   note: natural substrates, generic, protein
   ids: MetaCyc RXN-20975
-  (EC 1.14.14): (6E)-nerolidol + dioxygen + reduced [NADPH-hemoprotein reductase] = (6E)-9-hydroxynerolidol + H2O + oxidized [NADPH-hemoprotein reductase]
   note: natural substrates, generic, protein
   ids: MetaCyc RXN-21054
- carnosic acid synthase (EC 1.14.14.61): ferruginol + reduced [NADPH-hemoprotein reductase] + dioxygen = 11-hydroxyabieta-8,11,13-trien-20-oate + oxidized [NADPH-hemoprotein reductase] + H2O + H+
   note: natural substrates, generic, protein
   ids: MetaCyc RXN-21385
-  (EC 1.14.14): miltiradiene + reduced [NADPH-hemoprotein reductase] + dioxygen = 11-oxomiltiradiene + oxidized [NADPH-hemoprotein reductase] + H2O
   note: natural substrates, generic, protein
   ids: MetaCyc RXN-21386
- 5beta-cholestane-3alpha,7alpha-diol 12alpha-hydroxylase (EC 1.14.14.139): chenodeoxycholate + reduced [NADPH-hemoprotein reductase] + dioxygen = cholate + oxidized [NADPH-hemoprotein reductase] + H2O
   note: natural substrates, generic, protein
   ids: MetaCyc RXN-21856
- steroid 17alpha-monooxygenase (EC 1.14.14.19): 5alpha-dihydroprogesterone + reduced [NADPH-hemoprotein reductase] + dioxygen = 5alpha-pregnan-17alpha-3,20-dione-17-ol + oxidized [NADPH-hemoprotein reductase] + H2O
   note: natural substrates, generic, protein
   ids: MetaCyc RXN-21974
- steroid 17alpha-monooxygenase (EC 1.14.14.19): 3beta-hydroxy-5alpha-pregnane-20-one + reduced [NADPH-hemoprotein reductase] + dioxygen = 17-hydroxyallopregnanolone + oxidized [NADPH-hemoprotein reductase] + H2O
   note: natural substrates, generic, protein
   ids: MetaCyc RXN-21975
- steroid 22S-hydroxylase (EC 1.14.14.178): cholesterol + reduced [NADPH-hemoprotein reductase] + dioxygen = (22S)-22-hydroxycholesterol + oxidized [NADPH-hemoprotein reductase] + H2O
   note: natural substrates, generic, protein
   ids: MetaCyc RXN-22820
- steroid 22S-hydroxylase (EC 1.14.14.178): C28 steroid + dioxygen + reduced [NADPH-hemoprotein reductase] = (22S)-22-hydroxy-C28-steroid + H2O + oxidized [NADPH-hemoprotein reductase]
   note: natural substrates, generic, protein
   ids: MetaCyc RXN-22825
- steroid 22S-hydroxylase (EC 1.14.14.178): C27 steroid + dioxygen + reduced [NADPH-hemoprotein reductase] = (22S)-22-hydroxy-C27-steroid + H2O + oxidized [NADPH-hemoprotein reductase]
   note: natural substrates, generic, protein
   ids: MetaCyc RXN-22826
- steroid 22S-hydroxylase (EC 1.14.14.178): C29  steroid + dioxygen + reduced [NADPH-hemoprotein reductase] = (22S)-22-hydroxy-C29-steroid + H2O + oxidized [NADPH-hemoprotein reductase]
   note: natural substrates, generic, protein
   ids: MetaCyc RXN-22827
- brassinosteroid 6-oxygenase (EC 1.14.14.179): 6-deoxocastasterone + dioxygen + reduced [NADPH-hemoprotein reductase] = castasterone + H2O + oxidized [NADPH-hemoprotein reductase]
   note: natural substrates, generic, protein
   ids: MetaCyc RXN-22828
- brassinosteroid 6-oxygenase (EC 1.14.14.179): 6-deoxoteasterone + dioxygen + reduced [NADPH-hemoprotein reductase] = teasterone + H2O + oxidized [NADPH-hemoprotein reductase]
   note: natural substrates, generic, protein
   ids: MetaCyc RXN-22829
- brassinosteroid 6-oxygenase (EC 1.14.14.179): 3-dehydro-6-deoxoteasterone + dioxygen + reduced [NADPH-hemoprotein reductase] = 3-dehydroteasterone + H2O + oxidized [NADPH-hemoprotein reductase]
   note: natural substrates, generic, protein
   ids: MetaCyc RXN-22830
- brassinosteroid 6-oxygenase (EC 1.14.14.179): 6-deoxotyphasterol + dioxygen + reduced [NADPH-hemoprotein reductase] = typhasterol + H2O + oxidized [NADPH-hemoprotein reductase]
   note: This reaction is not fully characterized, and consists of several steps not illustrated here.; natural substrates, generic, protein
   ids: MetaCyc RXN-22831
- steroid 22S-hydroxylase (EC 1.14.14.178): cholestanol + reduced [NADPH-hemoprotein reductase] + dioxygen = 6-deoxo-28-norcathasterone + oxidized [NADPH-hemoprotein reductase] + H2O
   note: natural substrates, generic, protein
   ids: MetaCyc RXN-22834
- steroid 22S-hydroxylase (EC 1.14.14.178): 6-oxocholestanol + dioxygen + reduced [NADPH-hemoprotein reductase] = 28-norcathasterone + H2O + oxidized [NADPH-hemoprotein reductase]
   note: natural substrates, generic, protein
   ids: MetaCyc RXN-22835
-  (EC 1.14.14.M54): 28-nortyphasterol + dioxygen + reduced [NADPH-hemoprotein reductase] = 28-norcastasterone + H2O + oxidized [NADPH-hemoprotein reductase]
   note: natural substrates, generic, protein
   ids: MetaCyc RXN-22857
- 22alpha-hydroxysteroid 23-monooxygenase (EC 1.14.14.147): 6-deoxo-28-norcathasterone + dioxygen + reduced [NADPH-hemoprotein reductase] = 6-deoxo-28-norteasterone + H2O + oxidized [NADPH-hemoprotein reductase]
   note: natural substrates, generic, protein
   ids: MetaCyc RXN-22860
-  (EC 1.14.14.M54): 6-deoxo-28-nortyphasterol + dioxygen + reduced [NADPH-hemoprotein reductase] = 6-deoxo-28-norcastasterone + H2O + oxidized [NADPH-hemoprotein reductase]
   note: natural substrates, generic, protein
   ids: MetaCyc RXN-22861
- 22alpha-hydroxysteroid 23-monooxygenase (EC 1.14.14.147): 28-norcathasterone + dioxygen + reduced [NADPH-hemoprotein reductase] = 28-norteasterone + H2O + oxidized [NADPH-hemoprotein reductase]
   note: natural substrates, generic, protein
   ids: MetaCyc RXN-22865
- unspecific monooxygenase (EC 1.14.14.1): (14S)-HDoHE + reduced [NADPH-hemoprotein reductase] + dioxygen = 14(S),21(R)-diHDoHE + oxidized [NADPH-hemoprotein reductase] + H2O + H+
   note: The authors used a commercial mixture of human cytochromes P450s and did not determine which of the enzymes catalyzes this reaction |CITS: [19965612]|.; natural substrates, generic, protein
   ids: MetaCyc RXN-23022
- steroid 17alpha-monooxygenase (EC 1.14.14.19): pregnenolone sulfate + reduced [NADPH-hemoprotein reductase] + dioxygen = 17-alpha-hydroxypregnenolone sulfate + oxidized [NADPH-hemoprotein reductase] + H2O
   note: natural substrates, generic, protein
   ids: MetaCyc RXN-23338
- leukotriene-B4 20-monooxygenase (EC 1.14.14.94): 20-hydroxy-leukotriene B4 + dioxygen + reduced [NADPH-hemoprotein reductase] = 20-oxo-leukotriene B4 + oxidized [NADPH-hemoprotein reductase] + H2O
   note: natural substrates, generic, protein
   ids: MetaCyc RXN-23438
- leukotriene-B4 20-monooxygenase (EC 1.14.14.94): 20-oxo-leukotriene B4 + dioxygen + reduced [NADPH-hemoprotein reductase] = 20-carboxy-leukotriene B4 + oxidized [NADPH-hemoprotein reductase] + H2O + H+
   note: natural substrates, generic, protein
   ids: MetaCyc RXN-23439
- steroid 22S-hydroxylase (EC 1.14.14.178): (5alpha)-campestan-3-one + dioxygen + reduced [NADPH-hemoprotein reductase] = (22S)-22-hydroxy-5alpha-campestan-3-one + H2O + oxidized [NADPH-hemoprotein reductase]
   note: natural substrates, generic, protein
   ids: MetaCyc RXN-4230
- steroid 22S-hydroxylase (EC 1.14.14.178): campest-4-en-3-one + dioxygen + reduced [NADPH-hemoprotein reductase] = (22S)-22-hydroxy-campest-4-en-3-one + H2O + oxidized [NADPH-hemoprotein reductase]
   note: natural substrates, generic, protein
   ids: MetaCyc RXN-4231
- phenylalanine N-monooxygenase (EC 1.14.14.40): L-phenylalanine + reduced [NADPH-hemoprotein reductase] + dioxygen = (E)-phenylacetaldehyde oxime + oxidized [NADPH-hemoprotein reductase] + H2O + CO2
   note: natural substrates, generic, protein
   ids: MetaCyc RXN-4602
- steroid 22S-hydroxylase (EC 1.14.14.178): sitosterol + dioxygen + reduced [NADPH-hemoprotein reductase] = (22S)-22-hydroxy-sitosterol + H2O + oxidized [NADPH-hemoprotein reductase]
   note: natural substrates, generic, protein
   ids: MetaCyc RXN-7876
- steroid 22S-hydroxylase (EC 1.14.14.178): isofucosterol + dioxygen + reduced [NADPH-hemoprotein reductase] = (22S)-22-hydroxy-isofucosterol + H2O + oxidized [NADPH-hemoprotein reductase]
   note: natural substrates, generic, protein
   ids: MetaCyc RXN-7877
- steroid 22S-hydroxylase (EC 1.14.14.178): epi-cholestanol + dioxygen + reduced [NADPH-hemoprotein reductase] = (22S)-22-hydroxycholestanol + H2O + oxidized [NADPH-hemoprotein reductase]
   note: natural substrates, generic, protein
   ids: MetaCyc RXN-7878
- taurochenodeoxycholate 6alpha-hydroxylase (EC 1.14.14.57): taurochenodeoxycholate + reduced [NADPH-hemoprotein reductase] + dioxygen = taurohyocholate + oxidized [NADPH-hemoprotein reductase] + H2O
   note: natural substrates, generic, protein
   ids: MetaCyc RXN-7976
- taurochenodeoxycholate 6alpha-hydroxylase (EC 1.14.14.57): lithocholate + reduced [NADPH-hemoprotein reductase] + dioxygen = hyodeoxycholate + oxidized [NADPH-hemoprotein reductase] + H2O
   note: natural substrates, generic, protein
   ids: MetaCyc RXN-7977
- 25/26-hydroxycholesterol 7alpha-hydroxylase (EC 1.14.14.29): 25-hydroxycholesterol + reduced [NADPH-hemoprotein reductase] + dioxygen = 7alpha,25-dihydroxycholesterol + oxidized [NADPH-hemoprotein reductase] + H2O
   note: natural substrates, generic, protein
   ids: MetaCyc RXN-7980
- 25/26-hydroxycholesterol 7alpha-hydroxylase (EC 1.14.14.29): (25R)-26-hydroxycholesterol + reduced [NADPH-hemoprotein reductase] + dioxygen = (25R)-7alpha,26-dihydroxycholesterol + oxidized [NADPH-hemoprotein reductase] + H2O
   note: natural substrates, generic, protein
   ids: MetaCyc RXN-7981
- (-)-4'-demethyl-deoxypodophyllotoxin 4-hydroxylase (EC 1.14.14.132): (-)-deoxypodophyllotoxin + dioxygen + reduced [NADPH-hemoprotein reductase] = (-)-epipodophyllotoxin + H2O + oxidized [NADPH-hemoprotein reductase]
   note: natural substrates, generic, protein
   ids: MetaCyc RXN-8737
- costunolide synthase (EC 1.14.14.150): germacra-1(10),4,11(13)-trien-12-oate + dioxygen + reduced [NADPH-hemoprotein reductase] + H+ = (+)-costunolide (12,6alpha) + H2O + oxidized [NADPH-hemoprotein reductase]
   note: natural substrates, generic, protein
   ids: MetaCyc RXN-8971
- angelicin synthase (EC 1.14.14.148): (+)-columbianetin + reduced [NADPH-hemoprotein reductase] + dioxygen = angelicin + acetone + oxidized [NADPH-hemoprotein reductase] + H2O
   note: natural substrates, generic, protein
   ids: MetaCyc RXN-9689
-  (EC 1.14.14): cis-abscisic alcohol + reduced [NADPH-hemoprotein reductase] + dioxygen = 2-cis-abscisate + oxidized [NADPH-hemoprotein reductase] + H2O + H+
   note: This reaction was not fully characterized. In tomato, feeding experiments with radio labeled ABA-alcohol and O2 showed the formation of ABA, which was inhibited by CO and thus indicated the involvement of a P450 monooxygenase |CITS: [16668451]|.; natural substrates, generic, protein
   ids: MetaCyc RXN4FS-22
-  (EC 1.14.14): trans-abscisic alcohol + reduced [NADPH-hemoprotein reductase] + dioxygen = 2-trans-abscisate + oxidized [NADPH-hemoprotein reductase] + H2O + H+
   note: This reaction was not fully characterized. In tomato, feeding experiments with radio labeled ABA-alcohol and O2 showed the formation of ABA, which was inhibited by CO and thus indicated the involvement of a P450 monooxygenase |CITS: [16668451]|.; natural substrates, generic, protein
   ids: MetaCyc RXN4FS-23
- unspecific monooxygenase (EC 1.14.14.1): tamarixetin + reduced [NADPH-hemoprotein reductase] + dioxygen = quercetin + oxidized [NADPH-hemoprotein reductase] + formaldehyde + H2O + H+
   note: natural substrates, generic, protein
   ids: MetaCyc RXN66-589
- unspecific monooxygenase (EC 1.14.14.1): testosterone + reduced [NADPH-hemoprotein reductase] + dioxygen = 6-beta-hydroxytestosterone + oxidized [NADPH-hemoprotein reductase] + H2O
   note: natural substrates, generic, protein
   ids: MetaCyc RXN66-591
- unspecific monooxygenase (EC 1.14.14.1): galangin + reduced [NADPH-hemoprotein reductase] + dioxygen = kaempferol + oxidized [NADPH-hemoprotein reductase] + H2O
   note: natural substrates, generic, protein
   ids: MetaCyc RXN66-595
- unspecific monooxygenase (EC 1.14.14.1): kaempferide + reduced [NADPH-hemoprotein reductase] + dioxygen = kaempferol + oxidized [NADPH-hemoprotein reductase] + formaldehyde + H2O
   note: natural substrates, generic, protein
   ids: MetaCyc RXN66-596
- unspecific monooxygenase (EC 1.14.14.1): phenacetin + reduced [NADPH-hemoprotein reductase] + dioxygen = acetaminophen + oxidized [NADPH-hemoprotein reductase] + acetaldehyde + H2O
   note: natural substrates, generic, protein
   ids: MetaCyc RXN66-597
- unspecific monooxygenase (EC 1.14.14.1): caffeine + reduced [NADPH-hemoprotein reductase] + dioxygen = paraxanthine + oxidized [NADPH-hemoprotein reductase] + formaldehyde + H2O
   note: natural substrates, generic, protein
   ids: MetaCyc RXN66-598
- unspecific monooxygenase (EC 1.14.14.1): diclofenac + reduced [NADPH-hemoprotein reductase] + dioxygen + H+ = 4'-hydroxydiclofenac + oxidized [NADPH-hemoprotein reductase] + H2O
   note: natural substrates, generic, protein
   ids: MetaCyc RXN66-599
- unspecific monooxygenase (EC 1.14.14.1): amphetamine + reduced [NADPH-hemoprotein reductase] + dioxygen = 4-hydroxyamphetamine + oxidized [NADPH-hemoprotein reductase] + H2O
   note: natural substrates, generic, protein
   ids: MetaCyc RXN66-600
- unspecific monooxygenase (EC 1.14.14.1): tamoxifen + reduced [NADPH-hemoprotein reductase] + dioxygen = afimoxifene + oxidized [NADPH-hemoprotein reductase] + H2O
   note: natural substrates, generic, protein
   ids: MetaCyc RXN66-659
-  (EC 1.14.14): all-trans-retinol + dioxygen + reduced [NADPH-hemoprotein reductase] = all-trans-retinal + H2O + oxidized [NADPH-hemoprotein reductase]
   note: natural substrates, generic, protein
   ids: MetaCyc RXN66-660
-  (EC 1.14.14): cholesterol + dioxygen + reduced [NADPH-hemoprotein reductase] = 25-hydroxycholesterol + H2O + oxidized [NADPH-hemoprotein reductase]
   note: natural substrates, generic, protein
   ids: MetaCyc RXN66-661
-  (EC 1.14.14): anandamide + dioxygen + reduced [NADPH-hemoprotein reductase] = N-[(5Z,11Z,14Z)-8,9-epoxyicosatrienoyl]ethanolamine + H2O + oxidized [NADPH-hemoprotein reductase]
   note: natural substrates, generic, protein
   ids: MetaCyc RXN66-662
-  (EC 1.14.14): anandamide + dioxygen + reduced [NADPH-hemoprotein reductase] = N-[(5Z,8Z,14Z)-11,12-epoxyicosatrienoyl]ethanolamine + H2O + oxidized [NADPH-hemoprotein reductase]
   note: natural substrates, generic, protein
   ids: MetaCyc RXN66-663
-  (EC 1.14.14): anandamide + dioxygen + reduced [NADPH-hemoprotein reductase] = N-[(5Z,8Z,11Z)-14,15-epoxyicosatrienoyl]ethanolamine + H2O + oxidized [NADPH-hemoprotein reductase]
   note: natural substrates, generic, protein
   ids: MetaCyc RXN66-664
-  (EC 1.14.14): anandamide + dioxygen + reduced [NADPH-hemoprotein reductase] = 20-hydroxyanandamide + H2O + oxidized [NADPH-hemoprotein reductase]
   note: natural substrates, generic, protein
   ids: MetaCyc RXN66-665
-  (EC 1.14.14): (5Z,8Z,11Z,14Z,17Z)-icosapentaenoate + dioxygen + reduced [NADPH-hemoprotein reductase] = (17S,18R)-epoxy-(5Z,8Z,11Z,14Z)-icosatetraenoate + H2O + oxidized [NADPH-hemoprotein reductase]
   note: natural substrates, generic, protein
   ids: MetaCyc RXN66-666
- steroid 17alpha-monooxygenase (EC 1.14.14.19): C21-steroid + dioxygen + reduced [NADPH-hemoprotein reductase] = 17alpha-hydroxy-C21-steroid + H2O + oxidized [NADPH-hemoprotein reductase]
   note: natural substrates, generic, protein
   ids: MetaCyc STEROID-17-ALPHA-MONOOXYGENASE-RXN
- steroid 21-monooxygenase (EC 1.14.14.16): C21-steroid + dioxygen + reduced [NADPH-hemoprotein reductase] = 21-hydroxy-C21-steroid + H2O + oxidized [NADPH-hemoprotein reductase]
   note: natural substrates, generic, protein
   ids: MetaCyc STEROID-21-MONOOXYGENASE-RXN
- unspecific monooxygenase (EC 1.14.14.1): organic molecule + reduced [NADPH-hemoprotein reductase] + dioxygen = alcohol + oxidized [NADPH-hemoprotein reductase] + H2O
   note: natural substrates, generic, protein
   ids: MetaCyc UNSPECIFIC-MONOOXYGENASE-RXN
- ferruginol synthase (EC 1.14.14.175): abieta-8,11,13-triene + O2 = ferruginol + H2O
   note: natural substrates
   ids: BRENDA BS429172
- sterol 14alpha-demethylase (EC 1.14.14.154): 24,25-dihydrolanosterol + [reduced NADPH-hemoprotein reductase] + O2 = 4,4-dimethyl-5alpha-cholesta-8,14-dien-3beta-ol + formate + [oxidized NADPH-hemoprotein reductase] + H2O
   note: natural substrates, protein
   ids: BRENDA BS186736
- sterol 14alpha-demethylase (EC 1.14.14.154): lanosterol + [reduced NADPH-hemoprotein reductase] + O2 = 4,4-dimethylzymosterol + formate + [oxidized NADPH-hemoprotein reductase] + H2O
   note: natural substrates, protein
   ids: BRENDA BS386554
- sterol 14alpha-demethylase (EC 1.14.14.154): lanosterol + [reduced NADPH-hemoprotein reductase] + O2 = 4,4-dimethylcholesta-8,14,24-trienol + formate + [oxidized NADPH-hemoprotein reductase] + H2O
   note: natural substrates, protein
   ids: BRENDA BS386553
- aromatase (EC 1.14.14.14): androst-4-ene-3,17-dione + 3 O2 + 3 reduced flavoproteins = estrone + formate + 4 H2O + 3 oxidized flavoproteins
   note: natural substrates, generic, protein
   ids: BRENDA BS424657
- aromatase (EC 1.14.14.14): testosterone + 3 O2 + 3 reduced flavoproteins = 17beta-estradiol + formate + 4 H2O + 3 oxidized flavoproteins
   note: natural substrates, generic, protein
   ids: BRENDA BS425049
- steroid 21-monooxygenase (EC 1.14.14.16): progesterone + [reduced NADPH-P450 reductase] + O2 = 11-deoxycorticosterone + [oxidized NADPH-P450 reductase] + H2O
   note: natural substrates, generic, protein
   ids: BRENDA BS427514
- unspecific monooxygenase (EC 1.14.14.1): sertraline + [reduced NADPH-hemoprotein reductase] + O2 = demethylsertraline + formaldehyde + [oxidized NADPH-hemoprotein reductase] + H2O
   note: natural substrates, protein
   ids: BRENDA BS418074
- nicotine demethylase (EC 1.14.14.B11): (R)-nicotine + O2 + [reduced NADPH-hemoprotein reductase] + O2 = (R)-nornicotine + formaldehyde + [oxidized NADPH-hemoprotein reductase] + H2O
   note: natural substrates, protein
   ids: BRENDA BR53404
- nicotine demethylase (EC 1.14.14.B11): (S)-nicotine + [reduced NADPH-hemoprotein reductase] + O2 = (S)-nornicotine + formaldehyde + [oxidized NADPH-hemoprotein reductase] + H2O
   note: natural substrates, protein
   ids: BRENDA BR48984
- nicotine demethylase (EC 1.14.14.B11): nicotine + [reduced NADPH-hemoprotein reductase] + O2 = nornicotine + formaldehyde + [oxidized NADPH-hemoprotein reductase] + H2O
   note: natural substrates, protein
   ids: BRENDA BS394931
- carotenoid epsilon hydroxylase (EC 1.14.14.158): beta-carotene + reduced cytochrome P-450 + O2 = zeaxanthin + oxidized cytochrome P-450 + H2O
   note: natural substrates, generic
   ids: BRENDA BS427407
- phenol 2-monooxygenase (FADH2) (EC 1.14.14.20): 2-chlorophenol + FADH2 + O2 = 2-chlorocatechol + FAD + H2O
   note: natural substrates
   ids: BRENDA BS434517
- styrene monooxygenase (EC 1.14.14.11): styrene + FADH2 + O2 = styrene oxide + FAD + H2O
   note: natural substrates
   ids: BRENDA BS427541
- 3-hydroxy-9,10-secoandrosta-1,3,5(10)-triene-9,17-dione monooxygenase (EC 1.14.14.12): 3-hydroxy-9,10-seconandrost-1,3,5(10)-triene-9,17-dione + FADH2 + O2 = 3,4-dihydroxy-9,10-seconandrost-1,3,5(10)-triene-9,17-dione + FAD + H2O
   note: natural substrates
   ids: BRENDA BS415562
- phenol 2-monooxygenase (FADH2) (EC 1.14.14.20): 4-methylphenol + FADH2 + O2 = 4-methylcatechol + FAD + H2O
   note: natural substrates
   ids: BRENDA BS434563
- phenol 2-monooxygenase (FADH2) (EC 1.14.14.20): 2,4-dichlorophenol + FADH2 + O2 = 2,4-dichlorocatechol + FAD + H2O
   note: natural substrates
   ids: BRENDA BS434514
- (3S)-3-amino-3-(3-chloro-4-hydroxyphenyl)propanoyl-[peptidyl-carrier protein SgcC2] monooxygenase (EC 1.14.14.15): S-((3S)-3-amino-3-(3-chloro-4-hydroxyphenyl)propanoyl)-[peptidyl-carrier protein SgcC2] + FADH2 + O2 = S-((3S)-3-amino-3-(3-chloro-4,5-dihydroxyphenyl)propanoyl)-[peptidyl-carrier protein SgcC2] + FAD + H2O
   note: natural substrates
   ids: BRENDA BS424994
- 2-aminobenzoylacetate 2-monooxygenase (EC 1.14.14.B14): 2-aminobenzoylacetate + FADH2 + O2 = 2-hydroxylaminobenzoylacetate + FAD + H2O
   note: natural substrates
   ids: BRENDA BR53493
- phenol 2-monooxygenase (FADH2) (EC 1.14.14.20): 4-chlorophenol + FADH2 + O2 = 4-chlorocatechol + FAD + H2O
   note: natural substrates
   ids: BRENDA BS434558
- squalene monooxygenase (EC 1.14.14.17): squalene + reduced cytochrome P450 + O2 = (S)-squalene-2,3-epoxide + cytochrome P450 + H2O
   note: natural substrates
   ids: BRENDA BS394996
- squalene monooxygenase (EC 1.14.14.17): squalene + electron donor + O2 = (S)-squalene-2,3-epoxide + oxidized electron donor + H2O
   note: natural substrates, generic
   ids: BRENDA BS370237
- brassinosteroid 6-oxygenase (EC 1.14.14.179): 6-deoxocastasterone + O2 + [reduced NADPH-hemoprotein reductase] = 6alpha-hydroxy-6-deoxocastasterone + H2O + [oxidized NADPH-hemoprotein reductase]
   note: natural substrates; natural substrates, protein
   ids: BRENDA BR53457,BS461490
- homomethionine N-monooxygenase (EC 1.14.14.42): L-trihomomethionine + 2 O2 + 2 [reduced NADPH-hemoprotein reductase] = omega-(methylthio)-(E)-hexanaldehyde oxime + CO2 + 3 H2O + 2 [oxidized NADPH-hemoprotein reductase]
   note: natural substrates, protein
   ids: BRENDA BS438388
- homomethionine N-monooxygenase (EC 1.14.14.42): L-trihomomethionine + 2 O2 + 2 [reduced NADPH-hemoprotein reductase] = 4-methylthiohexanaldoxime + CO2 + 3 H2O + 2 [oxidized NADPH-hemoprotein reductase]
   note: natural substrates, protein
   ids: BRENDA BS438387
- homomethionine N-monooxygenase (EC 1.14.14.42): L-dihomomethionine + 2 O2 + 2 [reduced NADPH-hemoprotein reductase] = 4-methylthiopentanaldoxime + CO2 + 3 H2O + 2 [oxidized NADPH-hemoprotein reductase]
   note: natural substrates, protein
   ids: BRENDA BS438371
- bacterial luciferase (EC 1.14.14.3): coelenterazine + FMNH2 + O2 = CO2 + coelenteramide + FMN + light + H2O
   note: natural substrates, generic
   ids: BRENDA BS386420
- 5-epiaristolochene 1,3-dihydroxylase (EC 1.14.14.149): 3-deoxycapsidiol + [reduced NADPH-hemoprotein reductase] + O2 = capsidiol + [oxidized NADPH-hemoprotein reductase] + H2O
   note: natural substrates, protein
   ids: BRENDA BS413199
- 5-epiaristolochene 1,3-dihydroxylase (EC 1.14.14.149): 1-deoxycapsidiol + [reduced NADPH-hemoprotein reductase] + O2 = capsidiol + [oxidized NADPH-hemoprotein reductase] + H2O
   note: natural substrates, protein
   ids: BRENDA BS413162
- steroid 17alpha-monooxygenase (EC 1.14.14.19): a C21-steroid + [reduced NADPH-hemoprotein reductase] + O2 = a 17alpha-hydroxy-C21-steroid + [oxidized NADPH-hemoprotein reductase] + H2O
   note: natural substrates, generic, protein
   ids: BRENDA BR36769
- steroid 21-monooxygenase (EC 1.14.14.16): a C21 steroid + [reduced NADPH-hemoprotein reductase] + O2 = a 21-hydroxy-C21-steroid + [oxidized NADPH-hemoprotein reductase] + H2O
   note: natural substrates, generic, protein
   ids: BRENDA BR29155
- 25/26-hydroxycholesterol 7alpha-hydroxylase (EC 1.14.14.29): (25R)-cholest-5-ene-3beta,26-diol + [reduced NADPH-hemoprotein reductase] + O2 = (25R)-cholest-5-ene-3betA,7alpha,26-triol + [oxidized NADPH-hemoprotein reductase] + H2O
   note: natural substrates, protein
   ids: BRENDA BR48562
- geraniol 8-hydroxylase (EC 1.14.14.83): nerol + [reduced NADPH-hemoprotein reductase] + O2 = 10-hydroxynerol + [oxidized NADPH-hemoprotein reductase] + H2O
   note: natural substrates, protein
   ids: BRENDA BS415696
- 5-epiaristolochene 1,3-dihydroxylase (EC 1.14.14.149): 5-epiaristolochene + [reduced NADPH-hemoprotein reductase] + O2 = 3-deoxycapsidiol + [oxidized NADPH-hemoprotein reductase] + H2O
   note: natural substrates, protein
   ids: BRENDA BS413230
- 5-epiaristolochene 1,3-dihydroxylase (EC 1.14.14.149): 5-epiaristolochene + [reduced NADPH-hemoprotein reductase] + O2 = 1-deoxycapsidiol + [oxidized NADPH-hemoprotein reductase] + H2O
   note: natural substrates, protein
   ids: BRENDA BS413232
- taxane 10beta-hydroxylase (EC 1.14.14.105): taxadien-5alpha-yl acetate + [reduced NADPH-hemoprotein reductase] + O2 = 10beta-hydroxytaxa-4(20),11-dien-5alpha-yl acetate + [oxidized NADPH-hemoprotein reductase] + H2O
   note: natural substrates, protein
   ids: BRENDA BS386708
- carotenoid epsilon hydroxylase (EC 1.14.14.158): alpha-carotene + [reduced NADPH-hemoprotein reductase] + O2 = lutein + [oxidized NADPH-hemoprotein reductase] + H2O
   note: natural substrates, protein
   ids: BRENDA BS427347
- steroid 17alpha-monooxygenase (EC 1.14.14.19): 7-dehydropregnenolone + [reduced NADPH-hemoprotein reductase] + O2 = 7-dehydro-17alpha-hydroxypregnenolone + [oxidized NADPH-hemoprotein reductase] + H2O
   note: natural substrates, protein
   ids: BRENDA BS427331
- geraniol 8-hydroxylase (EC 1.14.14.83): (R,S)-citronellol + [reduced NADPH-hemoprotein reductase] + O2 = (6E)-8-hydroxycitronellol + [oxidized NADPH-hemoprotein reductase] + H2O
   note: natural substrates, protein
   ids: BRENDA BS417828
- fatty acid omega2/3-hydroxyase (EC 1.14.14.B9): (4Z,7Z,10Z,13Z,16Z,19Z)-docosa-4,7,10,13,16,19-hexaenoate + [reduced NADPH-hemoprotein reductase] + O2 = (4Z,7Z,10Z,13Z,16Z)-19,20-epoxydocosa-4,7,10,13,16-pentaenoate + [oxidized NADPH-hemoprotein reductase] + H2O
   note: natural substrates, protein
   ids: BRENDA BR51211
- fatty acid omega2/3-hydroxyase (EC 1.14.14.B9): (4Z,7Z,10Z,13Z,16Z,19Z)-docosa-4,7,10,13,16,19-hexaenoate + [reduced NADPH-hemoprotein reductase] + O2 = (4Z,7Z,10Z,16Z,19Z)-13,14-epoxydocosa-4,7,10,16,19-pentaenoate + [oxidized NADPH-hemoprotein reductase] + H2O
   note: natural substrates, protein
   ids: BRENDA BR51212
- fatty acid omega2/3-hydroxyase (EC 1.14.14.B9): (4Z,7Z,10Z,13Z,16Z,19Z)-docosa-4,7,10,13,16,19-hexaenoate + [reduced NADPH-hemoprotein reductase] + O2 = (4Z,7Z,13Z,16Z,19Z)-10,11-epoxydocosa-4,7,13,16,19-pentaenoate + [oxidized NADPH-hemoprotein reductase] + H2O
   note: natural substrates, protein
   ids: BRENDA BR51213
- ent-sandaracopimaradiene 3-hydroxylase (EC 1.14.14.70): ent-cassadiene + [reduced NADPH-hemoprotein reductase] + O2 = 3alpha-hydroxy-ent-cassadiene + [oxidized NADPH-hemoprotein reductase] + H2O
   note: natural substrates, protein
   ids: BRENDA BS429251
- (+)-abscisic acid 8'-hydroxylase (EC 1.14.14.137): (+)-abscisic acid + [reduced NADPH-hemoprotein reductase] + O2 = phaseic acid + [oxidized NADPH-hemoprotein reductase] + H2O
   note: natural substrates, protein
   ids: BRENDA BS427229
- phenylalanine N-monooxygenase (EC 1.14.14.40); (methylsulfanyl)alkanaldoxime N-monooxygenase (EC 1.14.14.43); aromatic aldoxime N-monooxygenase (EC 1.14.14.45): (E)-4-hydroxyphenylacetaldoxime + O2 + [reduced NADPH-hemoprotein reductase] = 1-aci-nitro-2-(4-hydroxyphenyl)-ethane + H2O + [oxidized NADPH-hemoprotein reductase]
   note: natural substrates, protein
   ids: BRENDA BS438021
- long-chain fatty acid omega-monooxygenase (EC 1.14.14.80): alpha-linolenic acid + [reduced NADPH-hemoprotein reductase] + O2 = 18-hydroxylinolenic acid + [oxidized NADPH-hemoprotein reductase] + H2O
   note: natural substrates, protein
   ids: BRENDA BS433405
- long-chain fatty acid omega-monooxygenase (EC 1.14.14.80): palmitoleic acid + [reduced NADPH-hemoprotein reductase] + O2 = 18-hydroxypalmitoleic acid + [oxidized NADPH-hemoprotein reductase] + H2O
   note: natural substrates, protein
   ids: BRENDA BS434113
- aromatic aldoxime N-monooxygenase (EC 1.14.14.45): (E)-p-hydroxyphenylacetaldehyde oxime + [reduced NADPH-hemoprotein reductase] + glutathione + O2 = S-[(Z)-N-hydroxy(p-hydroxyphenyl)acetimidoyl]-L-glutathione + [oxidized NADPH-hemoprotein reductase] + 2 H2O
   note: natural substrates, protein
   ids: BRENDA BS438023
- phenylacetonitrile alpha-monooxygenase (EC 1.14.14.77): 2-methyl phenylacetonitrile + [reduced NADPH-hemoprotein reductase] + O2 = (2R)-hydroxy-(2-methylphenyl)acetonitrile + [oxidized NADPH-hemoprotein reductase] + H2O
   note: natural substrates, protein
   ids: BRENDA BS442164
- phenylacetonitrile alpha-monooxygenase (EC 1.14.14.77): 3-methyl phenylacetonitrile + [reduced NADPH-hemoprotein reductase] + O2 = (2R)-hydroxy-(3-methylphenyl)acetonitrile + [oxidized NADPH-hemoprotein reductase] + H2O
   note: natural substrates, protein
   ids: BRENDA BS442193
- tabersonine 16-hydroxylase (EC 1.14.14.103): 2,3-dihydrotabersonine + [reduced NADPH-hemoprotein reductase] + O2 = 2,3-dihydro-16-hydroxytabersonine + [oxidized NADPH-hemoprotein reductase] + H2O
   note: natural substrates, protein
   ids: BRENDA BS427281
- tabersonine 16-hydroxylase (EC 1.14.14.103): 2,3-dihydro-3-hydroxytabersonine + [reduced NADPH-hemoprotein reductase] + O2 = 2,3-dihydro-3,16-dihydroxytabersonine + [oxidized NADPH-hemoprotein reductase] + H2O
   note: natural substrates, protein
   ids: BRENDA BS427280